pectin degradation locus of Flavobacterium johnsoniae (PUL0483)

Experimentally studied polysaccharide utilization locus (dbCAN-PUL).
Substrate: pectin
Direction: degradation
Organism: Flavobacterium johnsoniae
Genome: NC_009441.1 , 5085429-5105641
Loci: Fjoh_4225-Fjoh_4236
Evidence: growth assay
PMID: 19717629
CAZyme families: CE12|CE12,CE20,GH105,GH106,GH117,GH2,GH28
Paper: Novel features of the polysaccharide-digesting gliding bacterium Flavobacterium johnsoniae as revealed by genome sequence analysis. 19717629, Appl Environ Microbiol. 2009 Nov;75(21):6864-75. doi: 10.1128/AEM.01495-09. Epub 2009 Aug 28.

The 6.10-Mb genome sequence of the aerobic chitin-digesting gliding bacterium Flavobacterium johnsoniae (phylum Bacteroidetes) is presented. F. johnsoniae is a model organism for studies of bacteroidete gliding motility, gene regulation, and biochemistry. The mechanism of F. johnsoniae gliding is novel, and genome analysis confirms that it does not involve well-studied motility organelles, such as flagella or type IV pili. The motility machinery is composed of Gld proteins in the cell envelope that are thought to comprise the "motor" and SprB, which is thought to function as a cell surface adhesin that is propelled by the motor. Analysis of the genome identified genes related to sprB that may encode alternative adhesins used for movement over different surfaces. Comparative genome analysis revealed that some of the gld and spr genes are found in nongliding bacteroidetes and may encode components of a novel protein secretion system. F. johnsoniae digests proteins, and 125 predicted peptidases were identified. F. johnsoniae also digests numerous polysaccharides, and 138 glycoside hydrolases, 9 polysaccharide lyases, and 17 carbohydrate esterases were predicted. The unexpected ability of F. johnsoniae to digest hemicelluloses, such as xylans, mannans, and xyloglucans, was predicted based on the genome analysis and confirmed experimentally. Numerous predicted cell surface proteins related to Bacteroides thetaiotaomicron SusC and SusD, which are likely involved in binding of oligosaccharides and transport across the outer membrane, were also identified. Genes required for synthesis of the novel outer membrane flexirubin pigments were identified by a combination of genome analysis and genetic experiments. Genes predicted to encode components of a multienzyme nonribosomal peptide synthetase were identified, as were novel aspects of gene regulation. The availability of techniques for genetic manipulation allows rapid exploration of the features identified for the polysaccharide-digesting gliding bacteroidete F. johnsoniae.

Genes in order:

FJOH_RS21825, 1-2856 (+): CAZyme, GH2
FJOH_RS21830, 3035-4510 (+): CAZyme, CE12 + CE12
FJOH_RS21835, 4690-4866 (-): histone H1
FJOH_RS21840, 5174-6502 (-): CAZyme, GH28
FJOH_RS21845, 6584-7873 (-): DUF4861 domain-containing protein
FJOH_RS21850 (rhaM), 7911-8234 (-): L-rhamnose mutarotase
FJOH_RS21855, 8245-9315 (-): CAZyme, GH117
FJOH_RS21860, 9459-10988 (-): CAZyme, CE20
FJOH_RS21865, 11147-12682 (-): RagB/SusD family nutrient uptake outer membrane protein
FJOH_RS21870, 12689-15832 (-): transporter, TC 1.B.14.6.1
FJOH_RS21875, 16276-19071 (+): CAZyme, GH106
FJOH_RS21880, 19089-20213 (+): CAZyme, GH105